# MEOX1
Type: protein
Organism: Homo sapiens
Identifier: P50221
Protein name: Homeobox protein MOX-1

Curated causal relations that act on it:
PAX1 (Paired box protein Pax-1) up-regulates the activity of MEOX1 by binding.
  Evidence (PMID 11423130; in vitro): We show that Mox1 and Mox2 proteins are capable of interacting with Pax1 and Pax3. We propose that the Mox family of homeodomain proteins participates in the molecular signaling network regulating the diverse events of somite development through the physical interaction with the Pax1 and Pax3 members of the Pax family.

PAX3 (Paired box protein Pax-3) up-regulates the activity of MEOX1 by binding.
  Evidence (PMID 11423130; in vitro): We show that Mox1 and Mox2 proteins are capable of interacting with Pax1 and Pax3. We propose that the Mox family of homeodomain proteins participates in the molecular signaling network regulating the diverse events of somite development through the physical interaction with the Pax1 and Pax3 members of the Pax family.